Pathway figure: Block diagram of the HH_Signal pathway_db knowledge base
Paper: Hedgehog signaling in humans:
the HH_Signal pathway_db knowledge base. T.A. Bukharina, et al. Vavilovskii Zhurnal Genet Selektsii. 2025 Dec;29(7). PMC12803908, F2
